Candidate Homo sapiens genes, from OCR of the figure and alias matching: C3, CALR

Caption: Blue lines represent the non-enzymatic reactions proposed to connect Pro and Δ1-Pyr by •OH scavenging. In the non-enzymatic reactions two •OH are captured and the CO2 released could enter the C3 cycle. Red and green lines represent catabolic and anabolic pathways respectively. SSA stands for succinic semialdehyde, and AT stands for amino transferases.
Paper: Connecting Proline and γ-Aminobutyric Acid in Stressed Plants through Non-Enzymatic Reactions. Santiago Signorelli, et al. PLoS One. 2015;10(3):e0115349. PMC4361682, F6
Pathway figure: Connecting Proline and Gamma-Aminobutyric Acid in Stressed Plants through Non-Enzymatic Reactions
